Organism: Homo sapiens
EC: 2.8.2.1
Copies in the complex: 2

Function:
Sulfotransferase that utilizes 3'-phospho-5'-adenylyl sulfate (PAPS) as sulfonate donor to catalyze the sulfate conjugation of catecholamines, phenolic drugs and neurotransmitters. Has also estrogen sulfotransferase activity. responsible for the sulfonation and activation of minoxidil. Is Mediates the metabolic activation of carcinogenic N-hydroxyarylamines to DNA binding products and could so participate as modulating factor of cancer risk.

Reactions catalysed:
Phosphoadenosine phosphosulfate + Phenol => Adenosine 3',5'-diphosphate + Phenol sulphate
Acetaminophen + Phosphoadenosine phosphosulfate => Paracetamol sulfate + Adenosine 3',5'-diphosphate
Lamivudine + Water + Oxygen => Lamivudine sulfoxide + Hydrogen peroxide
4-Hydroxytamoxifen + Phosphoadenosine phosphosulfate => 4-Hydroxytamoxifen sulfate + Adenosine 3',5'-diphosphate
Endoxifen + Phosphoadenosine phosphosulfate => Endoxifen sulfate + Adenosine 3',5'-diphosphate

Enzyme or complex: Sulfotransferase 1A1 (SULT1A1, UniProt P50225)